Pathway figure: GAL08, an Uncultivated Group of Acidobacteria, Is a Dominant Bacterial Clade in a Neutral Hot Spring
Paper: GAL08, an Uncultivated Group of Acidobacteria, Is a Dominant Bacterial Clade in a Neutral Hot Spring. Ilona A. Ruhl, et al. Front Microbiol. 2021;12:787651. PMC8787282, F6

Caption: Cartoon depicting putative metabolism of GAL08 based on SAG analysis. Predicted metabolic components include an oxidative phosphorylation pathway, an incomplete denitrification pathway (absence of nirKS), acetate fermentation, fatty acid degradation, a small number of ABC transporters (shown in orange on the left of the figure), a PTS system for mannose, several major facilitator superfamily transporters, Sec-SRP plus TolC and Type II secretion systems, a TonB-dependent outer membrane transport system possibly acting in siderophore transport, and potential fermentation pathways. The symbol “?” and dashed lines both indicate a speculative metabolic component or product. A list of accession numbers for the genes shown is provided in . A list of amino acid auxotrophies is shown in .
